Pathway figure: Inhibition of KIR2.1 decreases pulmonary artery smooth muscle cell proliferation and migration
Paper: Inhibition of KIR2.1 decreases pulmonary artery smooth muscle cell proliferation and migration. Nan Cao, et al. Int J Mol Med. 2022 Sep;50(3):119. PMC9354699, F7
Candidate Homo sapiens genes, from OCR of the figure and alias matching: SMAD2, SMAD3, PCNA

Caption: KIR2.1 is involved in PDGF-BB-induced cell proliferation and migration. PDGF-BB activated the TGF-β1/SMAD2/3 signaling pathway and upregulated the expression of OPN and PCNA to promote cell proliferation and migration. ML133 inhibited KIR2.1 channel activation and modulated the downstream TGF-β1/SMAD2/3 signaling pathway. The activation of the TGF-β1/SMAD2/3 signaling pathway was blocked by SB431542; however, the expression of KIR2.1 was not affected, indicating that KIR2.1 is located upstream of the TGF-β1/SMAD2/3 signaling pathway. PDGF-BB upregulated KIR2.1 protein expression, activated the KIR2.1 channel, and promoted K+ ion influx (red arrow) and cell membrane depolarization. Subsequently, the TGF-β1/SMAD2/3 signaling pathway was activated to regulate the proliferation and migration of pulmonary artery smooth muscle cells. KIR2.1, inwardly rectifying K+ channel 2.1; PDGF-BB, platelet-derived growth factor-BB; OPN, osteopontin; PCNA, proliferating cell nuclear antigen.
